Drug: Torapsel (USAN/INN)
KEGG drug D06194

## Properties
  Formula: C2726H4186N710O846S20
  Exact mass: 61044.0773
  Mol weight: 61081.99
  Type: Peptide
  Sequence: QATEYEYLDY DFLPETEPPE MLRNSTDTTP LTGPGTPEST TVEPAARPHT CPPCPAPEAL GAPSVFLFPP KPKDTLMISR TPEVTCVVVD VSHEDPEVKF NWYVDGVEVH NAKTKPREEQ YNSTYRVVSV LTVLHQDWLN GKEYKCKVSN KALPVPIEKT ISKAKGQPRE PQVYTLPPSR EEMTKNQVSL TCLVKGFYPS DIAVEWESNG QPENNYKTTP PVLDSDGSFF LYSKLTVDKS RWQQGNVFSC SVMHEALHNH YTQKSLSLSP GK (Disulfide bridge: 86-146, 192-250, 51-51', 54-54')

## Efficacy
  P-Selectin antagonist

## Targets
  SELP (CD62P)

## Pathways of the targets
  Cell adhesion molecules (hsa04514)

## Classification
  Target-based classification of drugs > Cell surface molecules and ligands > Cell adhesion molecules: other families > Selectins > SELP (CD62P)

## Comment
  42-89-glycoprotein (human clone PMT21:PL85 P-selectin glycoprotein ligand 1) fusion protein with immunoglobulin (human constant region)

## Cross-references
  CAS: 204658-47-9
  PubChem: 47207852
